Candidate Homo sapiens genes, from OCR of the figure and alias matching: LRP6, LRP5, APC, CTNNB1

Caption: Model for EtOH-induced BK channel internalization via Wnt/β-catenin signaling. When the Wnt/ β-catenin signaling pathway is “off,” as under control conditions (naive), the APC/Axin/GSK-3β-complex leads to a pattern of β-catenin phosphoryation (yellow), resulting in its ubiquitination and proteasomal degradation. We hypothesize that GSK-3β is responsible for the phosphorylation of both BK and β-catenin, resulting in direct association of the channel with β-catenin. This association supports stable BK surface expression. EtOH is likely inhibiting GSK-3β phosphorylation and potentially directly associating with the BK channel. The inactivation of GSK3 is itself an important step during Wnt/β-catenin pathway. Activation of the pathway starts with Wnt associating with its receptor resulting in the GSK-3β-complex being sequestered by the protein Dishevelled (Dsh) into a receptor complex restricting β-catenin phophorylation (green) and presumably BK phosphorylation. This has two important consequences. First, β-catenin is protected from ubiquitination/degradation. This is followed by β-catenin accumulation and translocation to the nucleus, where it binds to LEF/TCF transcription factors supporting the transcription of Wnt target genes. Second, the association between β-catenin and BK is severed, resulting in internalization of the BK channel.
Paper: Alcohol Regulates BK Surface Expression via Wnt/β-Catenin Signaling. Cristina Velázquez-Marrero, et al. J Neurosci. 2016 Oct 12;36(41):10625-10639. PMC5059430, F9
Pathway figure: EtOH-induced BK channel internalization via Wnt/Beta-catenin signaling
